Type: synthetic organic, approved drug

Targets:
1. α1A-adrenoceptor [ADRA1A] (agonist, full agonist; pEC50 7.0-8.3; human; PMID 20978120, 28444738, 34355529)
2. α1A-adrenoceptor [ADRA1A] (agonist, full agonist; pKi 4.9-5.4; human; PMID 10433504, 20978120, 28444738, 34355529)
3. α1B-adrenoceptor [ADRA1B] (agonist; pKi 3.9; human; PMID 34355529)
4. α1B-adrenoceptor [ADRA1B] (agonist, full agonist; pEC50 9.0; human; PMID 34355529)
5. α1D-adrenoceptor [Adra1d] (agonist, full agonist; pKi 5.9; rat; PMID 7969082)
6. α1D-adrenoceptor [ADRA1D] (agonist, full agonist; pKi 4.7; human; PMID 34355529)
7. α1D-adrenoceptor [ADRA1D] (agonist, full agonist; pEC50 7.2; human; PMID 34355529)

Ligand: phenylephrine